1-(1-acetyl-piperidine-4-yl)-3-adamantan-1-yl-urea
Drosophila melanogaster, Comparative Toxicogenomics Database, MeSH C557705

Effects on cell and tissue processes:
- 1-(1-acetyl-piperidine-4-yl)-3-adamantan-1-yl-urea inhibits the reaction [Rotenone results in increased dopamine metabolic process], in Body Regions (PMID 30472438)
- 1-(1-acetyl-piperidine-4-yl)-3-adamantan-1-yl-urea inhibits the reaction [[Rotenone results in increased dopamine metabolic process] which results in decreased abundance of 3,4-Dihydroxyphenylacetic Acid], in Body Regions (PMID 30472438)
- 1-(1-acetyl-piperidine-4-yl)-3-adamantan-1-yl-urea inhibits the reaction [[Rotenone results in increased dopamine metabolic process] which results in decreased abundance of Dopamine], in Body Regions (PMID 30472438)
- 1-(1-acetyl-piperidine-4-yl)-3-adamantan-1-yl-urea inhibits the reaction [Rotenone results in increased glutathione metabolic process], in Body Regions (PMID 30472438)
- 1-(1-acetyl-piperidine-4-yl)-3-adamantan-1-yl-urea inhibits the reaction [[Rotenone results in increased glutathione metabolic process] which affects the abundance of Glutathione], in Body Regions (PMID 30472438)
- 1-(1-acetyl-piperidine-4-yl)-3-adamantan-1-yl-urea inhibits the reaction [Rotenone results in increased positive regulation of reactive oxygen species biosynthetic process], in Body Regions (PMID 30472438)
